Protoheme biosynthesis in Escherichia coli (strain ATCC 8739 / DSM 1576 / NBRC 3972 / NCIMB 8545 / WDCM 00012 / Crooks)

Class: Porphyrin-containing compound metabolism

Sub-pathway: protoheme from protoporphyrin-IX
Step 1 of 1: Ferrochelatase, gene hemH (EcolC_3141), UniProt B1IZB9, EC 4.98.1.1
  heme b + 2 H(+) = protoporphyrin IX + Fe(2+) [RHEA:22584]
  Location: Cytoplasm
  Evidence for the pathway: by sequence model
